MNXR189484: reaction in the MetaNetX namespace

Reaction: reduced [NADPH--hemoprotein reductase] + N-debenzoyl-(3'-RS)-2'-deoxytaxol + O2 = oxidized [NADPH--hemoprotein reductase] + 3'-N-debenzoyltaxol + H2O
Not balanced or not checked.
Compounds:
- reduced [NADPH--hemoprotein reductase] (MNXM1090405; rheaG:11964)
- N-debenzoyl-(3'-RS)-2'-deoxytaxol (MNXM3066; metacycM:CPD-12845), C40H48NO12, charge 1, SMILES CC(=O)O[C@H]1C(=O)[C@@]2(C)[C@H]([C@H](OC(=O)C3=CC=CC=C3)[C@]3(O)C[C@H](OC(=O)C[C@@H]([NH3+])C4=CC=CC=C4)C(C)=C1C3(C)C)[C@]1(OC(C)=O)CO[C@@H]1C[C@@H]2O
- O2 (MNXM735438; chebi:15379), O2, charge 0, SMILES O=O
- oxidized [NADPH--hemoprotein reductase] (MNXM1090406; rheaG:11965)
- 3'-N-debenzoyltaxol (MNXM3067; chebi:63863), C40H48NO13, charge 1, SMILES CC(=O)O[C@H]1C(=O)[C@@]2(C)[C@H]([C@H](OC(=O)C3=CC=CC=C3)[C@]3(O)C[C@H](OC(=O)[C@H](O)[C@@H]([NH3+])C4=CC=CC=C4)C(C)=C1C3(C)C)[C@]1(OC(C)=O)CO[C@@H]1C[C@@H]2O
- H2O (WATER; mnx:WATER), H2O, charge 0, SMILES [H]O[H]

The same reaction in each source database:
- Rhea 42492: 3'-N-debenzoyl-2'-deoxytaxol + reduced [NADPH--hemoprotein reductase] + O2 = 3'-N-debenzoyltaxol + oxidized [NADPH--hemoprotein reductase] + H2O + H(+)
